3-((3,5-bis(trifluoromethyl)phenyl)methyloxy)-2-phenylpiperidine
organism not stated, Comparative Toxicogenomics Database, MeSH C103788

Interactions in context:
- 3-((3,5-bis(trifluoromethyl)phenyl)methyloxy)-2-phenylpiperidine binds to and results in decreased activity of TACR1 protein (PMID 18407414)
